Target: FBXO15
Organism: Homo sapiens
Identifier: Q8NCQ5
Protein name: F-box only protein 15

Regulation collected from pathway and interaction resources:
- CUL1+RBX1+SKP1 complex inhibits FBXO15 [SIGNOR; PMID 24703837]
- POU5F1 (POU domain, class 5, transcription factor 1) induces transcription of FBXO15 [ExTRI, NTNU.Curated, Pavlidis2021; PMID 12665572, 15557334]
- FOXP3 (Forkhead box protein P3) regulates transcription of FBXO15 [HTRIdb; PMID 20554955]
- HIF1A (Hypoxia-inducible factor 1-alpha) regulates transcription of FBXO15 [HTRIdb; PMID 19828020]
- Binding partners, no direction known: SKP1 [HPRD, Wang; PMID 10531037]

Intercellular roles and location: intracellular